Inhibiting the signal transducer and activator of transcription 3 (STAT3) signaling pathway with napabucasin is illustrated
Identifying and targeting cancer stem cells in the treatment of gastric cancer. Tanios Bekaii‐Saab, et al. Cancer. 2017 Apr 15;123(8):1303-1312. PMC5412889, F3

Inhibiting the signal transducer and activator of transcription 3 (STAT3) signaling pathway with napabucasin is illustrated. STAT proteins are located in the cytoplasm in resting cells as inactive proteins. Phosphorylation of a specific tyrosine residue is essential for STAT activation. Once activated, STAT dimerizes, leading to its translocation into the nucleus, which then leads to the initiation of transcription. Napabucasin inhibits the STAT3, β‐catenin (β‐CAT), and NANOG signaling pathways and inhibits the critical genes necessary for maintaining stemness.

Candidate Homo sapiens genes, from OCR of the figure and alias matching: WNT1, WNT2, WNT2B, WNT3, WNT3A, WNT4, WNT6, WNT7A, WNT7B, WNT8A, WNT8B, WNT9A, WNT9B, WNT10A, WNT10B, WNT11, WNT16, WNT5A, WNT5B, NANOG, STAT3
